Organism: Parvibaculum lavamentivorans (strain DS-1 / DSM 13023 / NCIMB 13966)

Sub-pathway: succinate from succinyl-CoA (ligase route)
Step 1 of 1: Succinate--CoA ligase [ADP-forming] subunit beta, gene sucC (Plav_1452), UniProt A7HT39, EC 6.2.1.5
  succinyl-CoA + ADP + phosphate => succinate + ATP + CoA [RHEA:17661]
  succinyl-CoA + GDP + phosphate => GTP + succinate + CoA [RHEA:22120]
  Cofactors: Mg(2+)
  Evidence for the pathway: by sequence model

Pathway: tricarboxylic acid cycle (carbohydrate metabolism) in Parvibaculum lavamentivorans (strain DS-1 / DSM 13023 / NCIMB 13966).
